Causal activity model. Organism: Mus musculus.

1. RNA uridylyltransferase activity, enabled by Tut4 [mutant phenotype: PMID 28792939]
   occurs in: cytosol [PMID 16643855, PMID 30617251]
   part of: polyuridylation-dependent mRNA catabolic process [PMID 28792939]
   provides input for step 3 (Pabpn1 enzyme-substrate adaptor activity)
2. RNA uridylyltransferase activity, enabled by Tut7 [mutant phenotype: PMID 28792939]
   occurs in: cytosol [PMID 30617251]
   part of: polyuridylation-dependent mRNA catabolic process
   provides input for step 3 (Pabpn1 enzyme-substrate adaptor activity)
3. enzyme-substrate adaptor activity, enabled by Pabpn1 [direct assay: PMID 34904664]
   occurs in: cytosol [PMID 34904664]
   part of: polyuridylation-dependent mRNA catabolic process [PMID 34904664]
   provides input for step 4 (Dis3l2 3'-5'-RNA exonuclease activity)
4. 3'-5'-RNA exonuclease activity, enabled by Dis3l2 [mutant phenotype: PMID 36727488]
   occurs in: cytosol [PMID 34904664, PMID 36727488]
   part of: polyuridylation-dependent mRNA catabolic process [PMID 34904664, PMID 36727488]

Gene products: Dis3l2, Pabpn1, Tut4, Tut7

Model: Polyuridylation-dependent mRNA catabolic process (Mouse)